Organism: Mus musculus
Source: TRRUST v2
Content: regulatory links found by sentence-based text mining and checked by hand

Activated targets (1):
- Dll4 (delta like canonical Notch ligand 4): PMID 24257627

Transcription factor: Foxn4 (forkhead box N4)
